Panobinostat
organism not stated, Comparative Toxicogenomics Database, MeSH D000077767

Panobinostat results in decreased activity of protein:
- HDAC1 (PMID 21634430)

Panobinostat affects the splicing of mRNA:
- SMN2 (PMID 21819082)
